carbofuran degradation III

Organisms with evidence: not recorded in this copy
Source: MetaCyc

Identifier: PWY-8288
Pathway class: Carbofuran Degradation
Expected taxonomic range: Bacteria

Steps:
1. carbofuran + H2O + H+ => carbofuran phenol + methylamine + CO2 (EC 3.5.1.137; RXN-22229)
   enzyme: carbofuran hydrolase, gene not recorded
